Organism: Homo sapiens

Ligands in cell-cell communication lists:
CER1 (Cerberus): listed by OmniPath ligrecextra; inhibition
DKK1 (Dickkopf-related protein 1): listed by OmniPath ligrecextra; inhibition; PMID 11448771, 17804805, 22807036
DKK2 (Dickkopf-related protein 2): listed by OmniPath ligrecextra; inhibition
DKK4 (Dickkopf-related protein 4): listed by OmniPath ligrecextra; inhibition
DRAXIN (Draxin): listed by OmniPath ligrecextra; inhibition
FRZB (Secreted frizzled-related protein 3): listed by OmniPath ligrecextra; inhibition
IGFBP4 (Insulin-like growth factor-binding protein 4): listed by OmniPath ligrecextra; inhibition
NOTUM (Palmitoleoyl-protein carboxylesterase NOTUM): listed by OmniPath ligrecextra; inhibition
PORCN (Protein-serine O-palmitoleoyltransferase porcupine): listed by OmniPath ligrecextra; stimulation; PMID 10866835
RSPO1 (R-spondin-1): listed by OmniPath ligrecextra; stimulation
RSPO2 (R-spondin-2): listed by OmniPath ligrecextra; stimulation
RSPO3 (R-spondin-3): listed by OmniPath ligrecextra; stimulation
RSPO4 (R-spondin-4): listed by OmniPath ligrecextra; stimulation
SERPINF1 (Pigment epithelium-derived factor): listed by OmniPath ligrecextra; inhibition
SFRP1 (Secreted frizzled-related protein 1): listed by OmniPath ligrecextra; inhibition
SFRP2 (Secreted frizzled-related protein 2): listed by OmniPath ligrecextra; inhibition
SFRP4 (Secreted frizzled-related protein 4): listed by OmniPath ligrecextra; inhibition
SFRP5 (Secreted frizzled-related protein 5): listed by OmniPath ligrecextra; inhibition
SOST (Sclerostin): listed by OmniPath ligrecextra; inhibition
SOSTDC1 (Sclerostin domain-containing protein 1): listed by OmniPath ligrecextra; inhibition
WIF1 (Wnt inhibitory factor 1): listed by OmniPath ligrecextra; inhibition

Receptor: WNT6
Protein name: Protein Wnt-6